ALY1 (SGD:S000001729)
GO-CAM causal activity model. Organism: Saccharomyces cerevisiae S288C.

Annotated activities:
- ALY1 acts causally upstream of or within regulation of intracellular pH [genetic interaction: PMID 38248315]
- ALY1 acts in positive regulation of ubiquitin-dependent endocytosis (input DIP5) [genetic interaction: PMID 20956561]
- ALY1 acts in regulation of intracellular transport [mutant phenotype: PMID 20739461]
- ALY1 acts in endocytosis [mutant phenotype: PMID 23824189]
- ALY1 has ubiquitin protein ligase binding; input RSP5 [physical interaction: PMID 18976803]
Other statements:
- ALY1 (located in cytoplasm) [high throughput direct assay: PMID 14562095]
- ALY1 (located in cytosol) [high throughput direct assay: PMID 26928762]
- ALY1 (located in early endosome) [direct assay: PMID 20739461]
- ALY1 (located in late endosome) [direct assay: PMID 20739461]